Pathway figure: Characterization of Phytohormones and Transcriptomic Profiling of the Female and Male Inflorescence Development in Manchurian Walnut (Juglans mandshurica Maxim.)
Paper: Characterization of Phytohormones and Transcriptomic Profiling of the Female and Male Inflorescence Development in Manchurian Walnut (Juglans mandshurica Maxim.). Xiang Li, et al. Int J Mol Sci. 2022 May;23(10):5433. PMC9143237, F8
Possible Homo sapiens genes, matched automatically to the figure's text: CCR1, MS3, MS2

Caption: Analysis of DEGs related to the MAPK signaling pathway. The color scale from Min (green) to Max (red) refer to the expression value from low to high. ROS, reactive oxygen species.
